Regulatory role of insulin in energy metabolism and leukocyte functions
The regulatory role of insulin in energy metabolism and leukocyte functions. Walter David Cruz‐Pineda, et al. J Leukoc Biol. 2022 Jan;111(1):197-208. PMC9291603, F1

Regulation of metabolism and leukocytes functions by insulin. Leukocytes express the insulin receptor. Once insulin binds to its receptor, it activates two signal transduction pathways. The MAPK pathway results in ERK‐1/2 activation, in leukocytes it participates in adhesion, chemokinesis, chemotaxis and cytokine production. PI3K pathway, activating AKT and phosphoryling different substrates downstream of the signaling cascade in functions such as protein synthesis, inflammatory response, metabolic rewiring, and chemotaxis
